Pathway figure: Traditional Chinese Medicines as Effective Reversals of Epithelial-Mesenchymal Transition Induced-Metastasis of Colorectal Cancer: Molecular Targets and Mechanisms
Paper: Traditional Chinese Medicines as Effective Reversals of Epithelial-Mesenchymal Transition Induced-Metastasis of Colorectal Cancer: Molecular Targets and Mechanisms. Hongzhang Ge, et al. Front Pharmacol. 2022;13:842295. PMC8931761, F1
Possible Homo sapiens genes, matched automatically to the figure's text: PTH, SMAD4, SMAD2, SMAD3, MTOR, ZEB2, ZEB1, CTNNB1, GSK3B, CDH1, CDH2

Caption: Key molecular targets and related-signaling pathways during the EMT program involved in the inhibition of migratory and invasive characteristics of CRC by TCMs. Notes: Several cell-intrinsic signalings cooperate to induce the expression of EMT-TFs containing Snail, Slug, ZEB1/2, and Twist, the expressions of which are induced by the above-mentioned signaling pathways, including TGF-β/Smads, Notch, Wnt/β-catenin, PI3K/Akt, and NF-κB, ultimately leading to transformation to the mesenchymal cell state. In response to TGF-β, Smad2/3 is activated and forms a protein complex with Smad4, and promotes the transcription of EMT-TFs. the expression of which is induced by various signaling pathways. The TGF-β molecular pathway also collaborates with the PI3K/AKT pathway, which in turn triggers the activation of the mTOR complex and NF-κB. On the other hand, AKT can restrain the function of GSK-3β, a kinase that inhibits nuclear translocation of ß-catenin and EMT-TFs Snail and Slug in Smad-independent pathways. Furthermore, MMP-2 expression is positively controlled by Smad2 whilst MMP-9 is modulated via NF-κB p65/p50 transcription signaling in tumor tissues and cells of CRC. The miR-200 family can down-regulate ZEB1/2 expression, and miR-200 can be blocked by Akt, which is triggered by most EMT-associated signalings. Wnt signaling promotes EMT programme by repressing GSK-3β through DSH to stabilize ß-catenin, which translocates into the nucleus to engage the transcription factors TCF and LEF and facilitate EMT-related genes expression. Additionally, Notch signaling also participates in EMT progression, behaving as interactions of Delta-like or Jagged ligands with Notch receptors initiate signaling through the proteolytic release of the Notch ICD, and then modulates target gene expression.
